Flupenthixol
Rattus norvegicus, Comparative Toxicogenomics Database, MeSH D005475

Effects on cell and tissue processes:
- Flupenthixol inhibits the reaction [Dopamine results in increased glycosylation], in Hippocampus (PMID 6148936)
